IMP biosynthesis via salvage pathway in Trypanosoma brucei brucei

Class: Purine metabolism

Sub-pathway: IMP from hypoxanthine
Step 1 of 1: Hypoxanthine-guanine phosphoribosyltransferase, gene HGPRT, UniProt Q07010, EC 2.4.2.8
  IMP + diphosphate = hypoxanthine + 5-phospho-alpha-D-ribose 1-diphosphate [RHEA:17973]
  GMP + diphosphate = guanine + 5-phospho-alpha-D-ribose 1-diphosphate [RHEA:25424]
  Cofactors: Mg(2+)
  Location: Cytoplasm
